A lipid-related gene of Caenorhabditis elegans (LIPID MAPS Proteome Database).

Similarity: Belongs to the annexin family.
Similarity: Contains 4 annexin repeats.
Similarity: Contains annexin repeats.
GO function: 1-phosphatidylinositol binding (IDA); calcium-dependent phospholipid binding (IDA); calcium ion binding (IEA); heparin binding (IDA); phosphatidylethanolamine binding (IDA); phosphatidylserine binding (IDA)
GO process: engulfment of apoptotic cell (IMP)
GO component: intracellular membrane-bounded organelle (IDA); plasma membrane (IDA)
Domains: Annexin; Annexin repeat, conserved site; Annexin_repeat

Name of this entry: nex-1, Protein NEX-1 (Caenorhabditis elegans).